A compound

Properties
  Formula: C46H70O
  Exact mass: 638.5427
  Mol weight: 639.05

Reactions
  3-Octaprenyl-4-hydroxybenzoate <=> this compound + CO2 (R04986, EC 4.1.1.98)
  this compound + Oxygen + NADPH + H+ <=> 2-Octaprenyl-6-hydroxyphenol + NADP+ + H2O (R04987, EC 1.14.13.240)

The compound described above: 2-Octaprenylphenol
KEGG compound C05810

Cross-references
  CAS: 42187-47-3
  PubChem: 8105
  ChEBI: 40407
  PDB-CCD: 8PP[PDBj]
  J-GLOBAL: J2.759.758K
